Caption: Proposed mechanisms of TriL inhibited PDGF-BB-stimulated A7r5 VSMC migration via modulation of Ras/MEK/ERK and MMP-2 protein expression. Ras, small G protein; Raf, serine/threonine kinase; MEK, mitogen extracellular signaling regulated kinase; ERK, extracellular-signal-regulated kinase; MMP-2, matrix metalloproteinase-2; MAPKKK, mitogen-activated protein kinase kinase kinase; MAPKK, mitogen-activated protein kinase kinase; MAPK, mitogen-activated protein kinase; –l, Inhibitory modulation.
Paper: Trilinolein, a Natural Triacylglycerol, Protects Cerebral Ischemia through Inhibition of Neuronal Apoptosis and Ameliorates Intimal Hyperplasia via Attenuation of Migration and Modulation of Matrix Metalloproteinase-2 and RAS/MEK/ERK Signaling Pathway in VSMCs. Yuh-Fung Chen, et al. Int J Mol Sci. 2022 Nov;23(21):12820. PMC9658252, F8
Pathway figure: Trilinolein, a Natural Triacylglycerol, Protects Cerebral Ischemia and Ameliorates Intimal Hyperplasia
